Camphor Predicted Metabolism Pathway (SMP0174685, PW176363)

Organism: Homo sapiens
Category: Metabolic

Description
Metabolites of Camphor are predicted with biotransformer.

Proteins
Cytochrome P450 3A4 (CYP3A4, P08684)

Compounds and other labels in the diagram
Camphor; Liver

References
PMID 35536252, PMID 11181494, PMID 3460094, PMID 3267210